MNXR99366: Beta oxidation of long chain fatty acid

Reaction: NADH + acetyl-CoA + (4Z,7Z,10Z,13Z,16Z,19Z)-docosahexaenoyl-CoA + H(+) + H2O2 = (6Z,9Z,12Z,15Z,18Z,21Z)-tetracosahexaenoyl-CoA + CoA + O2 + NAD(+) + H2O
Mass and charge balanced.
Compounds:
- NADH (MNXM10; chebi:57945), C21H27N7O14P2, charge -2, SMILES NC(=O)C1=CN([C@@H]2O[C@H](COP(=O)([O-])OP(=O)([O-])OC[C@H]3O[C@@H](N4C=NC5=C4N=CN=C5N)[C@H](O)[C@@H]3O)[C@@H](O)[C@H]2O)C=CC1
- acetyl-CoA (MNXM1104266; chebi:57288), C23H34N7O17P3S, charge -4, SMILES CC(=O)SCCNC(=O)CCNC(=O)[C@H](O)C(C)(C)COP(=O)([O-])OP(=O)([O-])OC[C@H]1O[C@@H](N2C=NC3=C2N=CN=C3N)[C@H](O)[C@@H]1OP(=O)([O-])[O-]
- (4Z,7Z,10Z,13Z,16Z,19Z)-docosahexaenoyl-CoA (MNXM1104405; chebi:74298), C43H62N7O17P3S, charge -4, SMILES CC/C=C\C/C=C\C/C=C\C/C=C\C/C=C\C/C=C\CCC(=O)SCCNC(=O)CCNC(=O)[C@H](O)C(C)(C)COP(=O)([O-])OP(=O)([O-])OC[C@H]1O[C@@H](N2C=NC3=C2N=CN=C3N)[C@H](O)[C@@H]1OP(=O)([O-])[O-]
- H(+) (MNXM1; mnx:PROTON), H, charge 1, SMILES [H+]
- H2O2 (MNXM732620; chebi:16240), H2O2, charge 0, SMILES [H]OO[H]
- (6Z,9Z,12Z,15Z,18Z,21Z)-tetracosahexaenoyl-CoA (MNXM1104667; chebi:74086), C45H66N7O17P3S, charge -4, SMILES CC/C=C\C/C=C\C/C=C\C/C=C\C/C=C\C/C=C\CCCCC(=O)SCCNC(=O)CCNC(=O)[C@H](O)C(C)(C)COP(=O)([O-])OP(=O)([O-])OC[C@H]1O[C@@H](N2C=NC3=C2N=CN=C3N)[C@H](O)[C@@H]1OP(=O)([O-])[O-]
- CoA (MNXM727276; chebi:57287), C21H32N7O16P3S, charge -4, SMILES CC(C)(COP(=O)([O-])OP(=O)([O-])OC[C@H]1O[C@@H](N2C=NC3=C2N=CN=C3N)[C@H](O)[C@@H]1OP(=O)([O-])[O-])[C@@H](O)C(=O)NCCC(=O)NCCS
- O2 (MNXM735438; chebi:15379), O2, charge 0, SMILES O=O
- NAD(+) (MNXM8; chebi:57540), C21H26N7O14P2, charge -1, SMILES NC(=O)C1=CC=C[N+]([C@@H]2O[C@H](COP(=O)([O-])OP(=O)([O-])OC[C@H]3O[C@@H](N4C=NC5=C4N=CN=C5N)[C@H](O)[C@@H]3O)[C@@H](O)[C@H]2O)=C1
- H2O (WATER; mnx:WATER), H2O, charge 0, SMILES [H]O[H]

The same reaction in each source database:
- BiGG FAOXC246226x (Beta oxidation of long chain fatty acid): Acetyl-CoA + Hydrogen peroxide + H+ + Nicotinamide adenine dinucleotide - reduced + Cervonyl coenzyme A = Coenzyme A + H2O H2O + Nicotinamide adenine dinucleotide + O2 O2 + Tetracosahexaenoyl coenzyme A
- VMH FAOXC246226x: Nicotinamide adenine dinucleotide + Coenzyme A + O2 + Water + tetracosahexaenoyl coenzyme A => h + Nicotinamide adenine dinucleotide - reduced + Acetyl-CoA + Hydrogen peroxide + cervonyl coenzyme A
